Biosynthesis of baikalomycin B, baikalomycin A, baikalomycin C in Streptomyces sp. IB201691-2A2

Organism: Streptomyces sp. IB201691-2A2 (NCBI taxon 2561920)
Biosynthetic class: PKS; saccharide
Locus: SPQF01000031.1, positions 48768-84023. Evidence linking the locus to the compound: Heterologous expression; Knock-out studies
Annotation: completeness unknown, quality questionable.

Compounds
baikalomycin B: SMILES C[C@@H]1O[C@@H](O[C@H]2CC[C@@H](C3=C(O)C4=C(C=C3)C(=O)C3(O)C(O)(CCC5(O)CC(C)(O)CC(=O)C53O)C4=O)O[C@@H]2C)CC[C@H]1O; database ids npatlas:NPA033132
baikalomycin A: SMILES C[C@H]1O[C@@H](C2=C(O)C3=C(C=C2)C(=O)C2(O)C(O)(CCC4(O)CC(C)(O)CC(=O)C42O)C3=O)CC[C@@H]1O; database ids npatlas:NPA033131
baikalomycin C: SMILES C[C@@H]1O[C@@H](O[C@H]2CC[C@H](C3=C(O)C4=C(C=C3)C(=O)C3=C(C=CC(C[C@@](C)(O)CC(=O)O)=C3O)C4=O)O[C@@H]2C)C=CC1=O; database ids npatlas:NPA033133

Genes, in cluster order
E4K73_44335 (TRO56967.1; 250 aa, + strand): IclR family transcriptional regulator. predicted role: regulatory
E4K73_44340 (TRO56968.1; 532 aa, + strand): FAD-binding oxidoreductase. predicted role: biosynthetic, additional
E4K73_44345 (TRO56969.1; 149 aa, + strand): hypothetical protein
E4K73_44350 (TRO56970.1; 278 aa, - strand): response regulator transcription factor. predicted role: regulatory
E4K73_44355 (TRO56971.1; 372 aa, - strand): NADH:flavin oxidoreductase. predicted role: biosynthetic, additional
E4K73_44360 (TRO57000.1; 497 aa, - strand): DHA2 family efflux MFS transporter permease subunit. predicted role: transport
E4K73_44365 (TRO56972.1; 199 aa, - strand): NADPH-dependent oxidoreductase
E4K73_44370 (TRO56973.1; 251 aa, + strand): TetR family transcriptional regulator. predicted role: regulatory
E4K73_44375 (TRO56974.1; 278 aa, + strand): hypothetical protein
E4K73_44380 (TRO56975.1; 494 aa, + strand): monooxygenase. predicted role: biosynthetic, additional
E4K73_44385 (TRO56976.1; 108 aa, + strand): TcmI family type II polyketide cyclase. predicted role: biosynthetic, additional
E4K73_44390 (TRO56977.1; 429 aa, + strand): beta-ketoacyl-[acyl-carrier-protein] synthase family protein. predicted role: biosynthetic; domain order PKS_KS(Iterative-KS)
E4K73_44395 (TRO56978.1; 408 aa, + strand): ketosynthase chain-length factor. predicted role: biosynthetic; domain order PKS_KS(Iterative-KS)
E4K73_44400 (TRO56979.1; 89 aa, + strand): acyl carrier protein. predicted role: biosynthetic, additional; domain order ACP
E4K73_44405 (TRO56980.1; 266 aa, + strand): SDR family NAD(P)-dependent oxidoreductase. predicted role: biosynthetic, additional; domain order PKS_KR
E4K73_44410 (TRO56981.1; 312 aa, + strand): cyclase. predicted role: biosynthetic, additional; domain order Polyketide_cyc2 - Polyketide_cyc2
E4K73_44415 (TRO56982.1; 665 aa, + strand): SDR family oxidoreductase. predicted role: biosynthetic, additional; domain order PKS_KR
E4K73_44420 (TRO56983.1; 407 aa, + strand): MFS transporter. predicted role: transport
E4K73_44425 (TRO56984.1; 430 aa, + strand): activator-dependent family glycosyltransferase. predicted role: biosynthetic; domains MGT
E4K73_44430 (TRO56985.1; 390 aa, + strand): DUF1205 domain-containing protein. predicted role: biosynthetic; domains MGT
E4K73_44435 (TRO57001.1; 196 aa, + strand): dTDP-4-keto-6-deoxy-D-glucose epimerase. predicted role: biosynthetic, additional; domains dTDP_sugar_isom
E4K73_44440 (TRO57002.1; 376 aa, + strand): DUF1205 domain-containing protein. predicted role: biosynthetic; domains MGT
E4K73_44445 (TRO56986.1; 355 aa, + strand): glucose-1-phosphate thymidylyltransferase. predicted role: biosynthetic, additional; domains NTP_transf_3; EC 2.7.7.24
rfbB (E4K73_44450, TRO56987.1; 328 aa, + strand): dTDP-glucose 4,6-dehydratase. predicted role: biosynthetic, additional; domain order NAD_binding_4; EC 4.2.1.46
E4K73_44455 (TRO56988.1; 332 aa, + strand): NAD(P)-dependent oxidoreductase. predicted role: biosynthetic, additional; domains RmlD_sub_bind
rfbH (E4K73_44460, TRO56989.1; 434 aa, + strand): lipopolysaccharide biosynthesis protein RfbH. predicted role: biosynthetic, additional; domains DegT_DnrJ_EryC1
E4K73_44465 (TRO56990.1; 349 aa, + strand): hypothetical protein
E4K73_44470 (TRO56991.1; 465 aa, + strand): NDP-hexose 2,3-dehydratase
E4K73_44475 (TRO57003.1; 340 aa, + strand): Gfo/Idh/MocA family oxidoreductase. predicted role: biosynthetic, additional
E4K73_44480 (TRO56992.1; 251 aa, + strand): 4'-phosphopantetheinyl transferase superfamily protein. predicted role: biosynthetic, additional; domain order ACPS
E4K73_44485 (TRO56993.1; 523 aa, + strand): acyl-CoA carboxylase subunit beta. predicted role: biosynthetic, additional
E4K73_44490 (TRO56994.1; 68 aa, + strand): acyl-CoA carboxylase subunit epsilon

References: PMID 32392775, doi:10.3390/microorganisms8050680